A drug

Properties
- Formula: C10H16Br2N2O2
- Exact mass: 353.9579
- Mol weight: 356.05

Efficacy
- Antineoplastic, Alkylating agent

Targets
- DNA

Class
- Antineoplastic
- DG01677  Alkylating agent

The drug described above: Pipobroman (JAN/USAN/INN)
KEGG drug D00467
Also called: Vercyte (TN)

Classification
- Anatomical Therapeutic Chemical (ATC) classification > L ANTINEOPLASTIC AND IMMUNOMODULATING AGENTS > L01 ANTINEOPLASTIC AGENTS > L01A ALKYLATING AGENTS > L01AX Other alkylating agents > L01AX02 Pipobroman
- Drug groups > Antineoplastic > DG01677  Alkylating agent

Comment
- Same as: C07362
- ATC code: L01AX02

Cross-references
- CAS: 54-91-1
- PubChem: 7847533
- LigandBox: D00467
- NIKKAJI: J4.157B
